Text mining of the figure suggests these Homo sapiens genes: ICAM3, TRA, ATR, ATM, CD86, CD80, CD28

Caption: The effects of microgravity on immune cell activation. DDR, DNA damage response; Uev1A/TICAM/TRAF, anti-apoptosis pathway; ① PKC-θ participates in the integration of TCR and costimulatory molecule CD28; ② the destruction of T lymphocyte skeleton will lead to the damage of TCR activation.
Paper: Microgravity and immune cells. Hongfang Lv, et al. J R Soc Interface. 2023 Feb;20(199):20220869. PMC9929508, F3
Pathway figure: Microgravity and immune cells
